Pathway: UMP biosynthesis via salvage pathway
Organism: Brucella ovis (strain ATCC 25840 / 63/290 / NCTC 10512)

Class: Pyrimidine metabolism

Sub-pathway: UMP from uracil
Step 1 of 1: Uracil phosphoribosyltransferase, gene upp (BOV_A1005), UniProt A5VVW9, EC 2.4.2.9
  UMP + diphosphate = 5-phospho-alpha-D-ribose 1-diphosphate + uracil [RHEA:13017]
  Cofactors: Mg(2+)
  Regulation: Allosterically activated by GTP.
  Function: Catalyzes the conversion of uracil and 5-phospho-alpha-D-ribose 1-diphosphate (PRPP) to UMP and diphosphate.
  Evidence for the pathway: by sequence model
